Irbesartan
Rattus norvegicus, Comparative Toxicogenomics Database, MeSH D000077405

Irbesartan affects the expression of mRNA:
- Smad2, Smad3, Tgfb1 (PMID 16635409)

Irbesartan affects the expression of protein:
- Smad2, Smad3 (PMID 16635409)

Irbesartan results in decreased expression of mRNA:
- Tgfb1 (PMID 11352773)

Interactions in context:
- [Irbesartan co-treated with benazepril] results in decreased expression of ACTA2 protein (PMID 15149348)
- Irbesartan inhibits the reaction [AGT protein inhibits the reaction [Glycochenodeoxycholic Acid results in increased activity of CASP3 protein]] (PMID 23300732)
- Irbesartan inhibits the reaction [ioversol results in increased expression of BAX mRNA] (PMID 16828304)
- Irbesartan inhibits the reaction [ioversol results in decreased expression of BCL2 mRNA] (PMID 16828304)
- Irbesartan inhibits the reaction [Indomethacin results in increased expression of CASP3 mRNA] (PMID 29523851)
- Irbesartan inhibits the reaction [Indomethacin results in decreased expression of DDAH1 mRNA] (PMID 29523851)
- Irbesartan inhibits the reaction [Indomethacin results in increased expression of EGFR mRNA] (PMID 29523851)
- [Irbesartan co-treated with Carvedilol] results in decreased expression of F3 mRNA (PMID 21229253)
- [Irbesartan co-treated with Carvedilol] results in decreased expression of F3 protein (PMID 21229253)
- Irbesartan inhibits the reaction [Indomethacin results in increased expression of MMP9 protein] (PMID 29523851)
- Irbesartan inhibits the reaction [Indomethacin results in increased expression of PTGS2 mRNA] (PMID 29523851)
- [benazepril co-treated with Irbesartan] affects the expression of SMAD2 mRNA (PMID 16635409)
- [benazepril co-treated with Irbesartan] affects the expression of SMAD2 protein (PMID 16635409)
- [benazepril co-treated with Irbesartan] affects the expression of SMAD3 mRNA (PMID 16635409)
- [benazepril co-treated with Irbesartan] affects the expression of SMAD3 protein (PMID 16635409)
- [Irbesartan co-treated with Carvedilol] results in decreased expression of TFPI mRNA (PMID 21229253)
- [Irbesartan co-treated with Carvedilol] results in decreased expression of TFPI protein (PMID 21229253)
- [benazepril co-treated with Irbesartan] affects the expression of TGFB1 mRNA (PMID 16635409)
- Irbesartan inhibits the reaction [Indomethacin results in increased expression of TNF protein] (PMID 29523851)

Effects on cell and tissue processes:
- Irbesartan inhibits the reaction [ioversol results in increased apoptotic process], in Kidney, Epithelial Cells (PMID 16828304)
- Irbesartan inhibits the reaction [Indomethacin results in increased positive regulation of apoptotic process], in Gastric Mucosa (PMID 29523851)
- Irbesartan inhibits the reaction [Indomethacin results in increased positive regulation of ERK1 and ERK2 cascade], in Gastric Mucosa (PMID 29523851)
- Irbesartan inhibits the reaction [Indomethacin results in increased positive regulation of gastric acid secretion], in Stomach (PMID 29523851)
- Irbesartan inhibits the reaction [Indomethacin results in increased prostaglandin production involved in inflammatory response], in Gastric Mucosa (PMID 29523851)
- Irbesartan inhibits the reaction [[Indomethacin results in increased prostaglandin production involved in inflammatory response] which results in increased secretion of Dinoprostone], in Gastric Mucosa (PMID 29523851)
- Irbesartan inhibits the reaction [[Vitamin K 1 co-treated with Warfarin] results in increased regulation of blood pressure], in Cardiovascular System (PMID 12172322)
- Irbesartan results in decreased regulation of blood pressure, in Cardiovascular System (PMID 11352773, 9407464)
- Irbesartan results in decreased regulation of organ growth, in Heart Ventricles (PMID 9118530)
- Irbesartan inhibits the reaction [ioversol results in increased response to oxidative stress], in Kidney, Epithelial Cells (PMID 16828304)
- Irbesartan inhibits the reaction [15-Hydroxy-11 alpha,9 alpha-(epoxymethano)prosta-5,13-dienoic Acid results in increased vasoconstriction], in Hindlimb, Blood Vessels (PMID 11327630)
